superpathway of acylsucrose biosynthesis (cultivated tomato) (part 1 of 3)

Organisms with evidence: Solanum lycopersicum, Solanum pennellii
Source: PlantCyc 17.0

Reaction steps (part 1 of 3):
[tetraacylsucrose biosynthesis (Solanum)]
1. 3-decanoyl-3',4-di(3-methylbutanoyl)sucrose + acetyl-CoA => 2-acetyl-3-decanoyl-3',4-di(3-methylbutanoyl)sucrose + coenzyme A (EC 2.3.1; RXN18C3-41)
   enzyme: sucrose 3-decanoyl-4-isovaleroyl-3'-isovaleroyl-2-acetyltransferase [Solanum lycopersicum], encoded by ASAT4; evidence: PMID 22988115, 16616872, 26715757. Note: Investigation of overlapping regions on chromosome 1 of introgression lines of Solanum lycopersicum and Solanum pennellii enabled to identify a gene, i.e. ASAT4, formerly referred to as AT2, which encodes for an acyltransferase of the BAHD family. Using a green fluorescent protein β-glucuronidase (GFP) fusion protein the expression of the gene was shown to occur in stems and petioles and specifically in I/IV type trichomes of Solanum lycopersicum. The molecular function of the ASAT4 encoded protein could be demonstrated via virus-induced gene silencing (VIGS) which constructs either suppressed single genes or all three genes indicated by bioinformatics analysis to potentially encode for BAHD enzymes. Only the silencing of ASAT4, either alone or with the two other candidate genes, proved to significantly decrease the overall production of acylsuccroses, especially those who lacked an acyl group on the 2-position of the pyranose moiety of sucrose. RNAi transformed Solanum lycopersicum plants with gradually suppressed ASAT4 expression showed a significant shift towards acylsucroses missing the acetylation on the pyranose 2-position. In addition, the functional complementation of Solanum pennelliii introgression lines lacking the ASAT4 gene with ASAT4 restored both the overall acylsucrose amount and acylsucroses bearing an acetyl-group at C-2 of the pyranose ring. Moreover, heterologous expression of ASAT2 in the yeast Pichia pastoris resulted in a recombinant protein which was able to utilize acetyl-CoA as acyl donor forming sucrose-2-acetyl-3-decanoyl-4-isovaleroyl-3'-isovalerate from sucrose-3-decanoyl-4-isoveleroyl-3'-isovalerate, sucrose-2-acetyl-3-isobutanoyl-4-isovaleroyl-3'-isovalerate from sucrose-3-isobutanoyl-4-isovaleroyl-3'-isovalerate, sucrose-2-acetyl-3-lauroyl-4-isovaleroyl-3'-isovalerate from sucrose-3-lauroyl-4-isovaleroyl-3'-isovalerate and also sucrose-2-acetyl-3-(2-methyl)butyryl-4-isovaleroyl-3'-isovalerate from sucrose-3-(2-methyl)butyryl-4-isovaleroyl-3'-isovalerate. In vitro experiments with all four acyltransferases (ASAT1-4) in the assay confirmed that the respective enzymes act in a determined order on sucrose when fed with various acyl-CoA's to produce the main acylsucrose metabolites found in Solanum lycopersicum M82.
2. 3-isobutanoyl-3',4-di(3-methylbutanoyl)sucrose + acetyl-CoA => 2-acetyl-3-isobutanoyl-3',4-di(3-methylbutanoyl)sucrose + coenzyme A (EC 2.3.1; RXN18C3-40)
   enzyme: sucrose 3-isobutyryl-4-isovaleroyl-3'-isovaleroyl-2-acetyltransferase [Solanum lycopersicum], encoded by ASAT4; evidence: PMID 22988115, 16616872, 26715757. Note: Investigation of overlapping regions on chromosome 1 of introgression lines of Solanum lycopersicum and Solanum pennellii enabled to identify a gene, i.e. ASAT4, formerly referred to as AT2, which encodes for an acyltransferase of the BAHD family. Using a green fluorescent protein β-glucuronidase (GFP) fusion protein the expression of the gene was shown to occur in stems and petioles and specifically in I/IV type trichomes of Solanum lycopersicum. The molecular function of the ASAT4 encoded protein could be demonstrated via virus-induced gene silencing (VIGS) which constructs either suppressed single genes or all three genes indicated by bioinformatics analysis to potentially encode for BAHD enzymes. Only the silencing of ASAT4, either alone or with the two other candidate genes, proved to significantly decrease the overall production of acylsuccroses, especially those who lacked an acyl group on the 2-position of the pyranose moiety of sucrose. RNAi transformed Solanum lycopersicum plants with gradually suppressed ASAT4 expression showed a significant shift towards acylsucroses missing the acetylation on the pyranose 2-position. In addition, the functional complementation of Solanum pennelliii introgression lines lacking the ASAT4 gene with ASAT4 restored both the overall acylsucrose amount and acylsucroses bearing an acetyl-group at C-2 of the pyranose ring. Moreover, heterologous expression of ASAT2 in the yeast Pichia pastoris resulted in a recombinant protein which was able to utilize acetyl-CoA as acyl donor forming sucrose-2-acetyl-3-decanoyl-4-isovaleroyl-3'-isovalerate from sucrose-3-decanoyl-4-isoveleroyl-3'-isovalerate, sucrose-2-acetyl-3-isobutanoyl-4-isovaleroyl-3'-isovalerate from sucrose-3-isobutanoyl-4-isovaleroyl-3'-isovalerate, sucrose-2-acetyl-3-lauroyl-4-isovaleroyl-3'-isovalerate from sucrose-3-lauroyl-4-isovaleroyl-3'-isovalerate and also sucrose-2-acetyl-3-(2-methyl)butyryl-4-isovaleroyl-3'-isovalerate from sucrose-3-(2-methyl)butyryl-4-isovaleroyl-3'-isovalerate. In vitro experiments with all four acyltransferases (ASAT1-4) in the assay confirmed that the respective enzymes act in a determined order on sucrose when fed with various acyl-CoA's to produce the main acylsucrose metabolites found in Solanum lycopersicum M82.
3. 3-dodecanoyl-3',4-di(3-methylbutanoyl)sucrose + acetyl-CoA => 2-acetyl-3-dodecanoyl-3',4-di(3-methylbutanoyl)sucrose + coenzyme A (EC 2.3.1; RXN18C3-37)
   enzyme: sucrose 3-lauroyl-4-isovaleroyl-3'-isovaleroyl-2-acetyltransferase [Solanum lycopersicum], encoded by ASAT4; evidence: PMID 22988115, 16616872, 26715757. Note: Investigation of overlapping regions on chromosome 1 of introgression lines of Solanum lycopersicum and Solanum pennellii enabled to identify a gene, i.e. ASAT4, formerly referred to as AT2, which encodes for an acyltransferase of the BAHD family. Using a green fluorescent protein β-glucuronidase (GFP) fusion protein the expression of the gene was shown to occur in stems and petioles and specifically in I/IV type trichomes of Solanum lycopersicum. The molecular function of the ASAT4 encoded protein could be demonstrated via virus-induced gene silencing (VIGS) which constructs either suppressed single genes or all three genes indicated by bioinformatics analysis to potentially encode for BAHD enzymes. Only the silencing of ASAT4, either alone or with the two other candidate genes, proved to significantly decrease the overall production of acylsuccroses, especially those who lacked an acyl group on the 2-position of the pyranose moiety of sucrose. RNAi transformed Solanum lycopersicum plants with gradually suppressed ASAT4 expression showed a significant shift towards acylsucroses missing the acetylation on the pyranose 2-position. In addition, the functional complementation of Solanum pennelliii introgression lines lacking the ASAT4 gene with ASAT4 restored both the overall acylsucrose amount and acylsucroses bearing an acetyl-group at C-2 of the pyranose ring. Moreover, heterologous expression of ASAT2 in the yeast Pichia pastoris resulted in a recombinant protein which was able to utilize acetyl-CoA as acyl donor forming sucrose-2-acetyl-3-decanoyl-4-isovaleroyl-3'-isovalerate from sucrose-3-decanoyl-4-isoveleroyl-3'-isovalerate, sucrose-2-acetyl-3-isobutanoyl-4-isovaleroyl-3'-isovalerate from sucrose-3-isobutanoyl-4-isovaleroyl-3'-isovalerate, sucrose-2-acetyl-3-lauroyl-4-isovaleroyl-3'-isovalerate from sucrose-3-lauroyl-4-isovaleroyl-3'-isovalerate and also sucrose-2-acetyl-3-(2-methyl)butyryl-4-isovaleroyl-3'-isovalerate from sucrose-3-(2-methyl)butyryl-4-isovaleroyl-3'-isovalerate. In vitro experiments with all four acyltransferases (ASAT1-4) in the assay confirmed that the respective enzymes act in a determined order on sucrose when fed with various acyl-CoA's to produce the main acylsucrose metabolites found in Solanum lycopersicum M82.
4. 3-(2-methylbutanoyl)-3',4-di(3-methylbutanoyl)sucrose + acetyl-CoA => 2-acetyl-3-(2-methylbutanoyl)-3',4-di(3-methylbutanoyl)sucrose + coenzyme A (EC 2.3.1; RXN18C3-36)
   enzyme: sucrose 3-(2-methyl)butyryl-4-isovaleroyl-3'-isovaleroyl-2-acetyltransferase [Solanum lycopersicum], encoded by ASAT4; evidence: PMID 22988115, 16616872, 26715757. Note: Investigation of overlapping regions on chromosome 1 of introgression lines of Solanum lycopersicum and Solanum pennellii enabled to identify a gene, i.e. ASAT4, formerly referred to as AT2, which encodes for an acyltransferase of the BAHD family. Using a green fluorescent protein β-glucuronidase (GFP) fusion protein the expression of the gene was shown to occur in stems and petioles and specifically in I/IV type trichomes of Solanum lycopersicum. The molecular function of the ASAT4 encoded protein could be demonstrated via virus-induced gene silencing (VIGS) which constructs either suppressed single genes or all three genes indicated by bioinformatics analysis to potentially encode for BAHD enzymes. Only the silencing of ASAT4, either alone or with the two other candidate genes, proved to significantly decrease the overall production of acylsuccroses, especially those who lacked an acyl group on the 2-position of the pyranose moiety of sucrose. RNAi transformed Solanum lycopersicum plants with gradually suppressed ASAT4 expression showed a significant shift towards acylsucroses missing the acetylation on the pyranose 2-position. In addition, the functional complementation of Solanum pennelliii introgression lines lacking the ASAT4 gene with ASAT4 restored both the overall acylsucrose amount and acylsucroses bearing an acetyl-group at C-2 of the pyranose ring. Moreover, heterologous expression of ASAT2 in the yeast Pichia pastoris resulted in a recombinant protein which was able to utilize acetyl-CoA as acyl donor forming sucrose-2-acetyl-3-decanoyl-4-isovaleroyl-3'-isovalerate from sucrose-3-decanoyl-4-isoveleroyl-3'-isovalerate, sucrose-2-acetyl-3-isobutanoyl-4-isovaleroyl-3'-isovalerate from sucrose-3-isobutanoyl-4-isovaleroyl-3'-isovalerate, sucrose-2-acetyl-3-lauroyl-4-isovaleroyl-3'-isovalerate from sucrose-3-lauroyl-4-isovaleroyl-3'-isovalerate and also sucrose-2-acetyl-3-(2-methyl)butyryl-4-isovaleroyl-3'-isovalerate from sucrose-3-(2-methyl)butyryl-4-isovaleroyl-3'-isovalerate. In vitro experiments with all four acyltransferases (ASAT1-4) in the assay confirmed that the respective enzymes act in a determined order on sucrose when fed with various acyl-CoA's to produce the main acylsucrose metabolites found in Solanum lycopersicum M82.
[triacylsucrose biosynthesis (Solanum)]
5. 3-dodecanoyl-4-(3-methylbutanoyl)sucrose + isobutanoyl-CoA => 3-dodecanoyl-3'-isobutanoyl-4-(3-methylbutanoyl)sucrose + coenzyme A (EC 2.3.1; RXN18C3-49)
   enzyme: sucrose 3-lauroyl-4-isovaleroyl-3'-isobutyryltransferase [Solanum lycopersicum], encoded by ASAT3; evidence: PMID 16616872, 25862303, 26715757. Note: A forward genetic screen of the cultivated Solanum lycopersicum M82 and introgression lines of Solanum lycopersicum M82 and Solanum pennellii LA0716 allowed to identify the acyltransferase (ASAT3) of the BAHD family located on chromosome 11 which is able to decorate the backbone of sucrose at the 3'-position of the furanose moiety. The orthologous gene to the Solanum lycopersicum ASAT3 encoded acyltransferase in Solanum pennellii, also referred to as ASAT3, has an altered activity and is unable to acylate any position of the furanose ring. The gene ASAT3 encoding the 3'-O-acyltransferase was highly expressed in trichomes of type I/IV which was verified by RT-PCR and a green fluorescent protein-β-glucuronidase (GFP-GUS) fusion protein. The molecular function of the ASAT3 encoded protein was demonstrated in various ways. RNAi silenced plants of Solanum lycopersicum with gradually reduced ASAT3 expression and subsequent metabolic profiling revealed a strong reduction of the overall acylsucrose production and acylsucroses lacking the acylation at the furanose 3'-position. The introduction of the ASAT3 gene in introgression lines of Solanum lycopersicum and Solanum pennellii restored both the quantity and diversity of acylsucroses bearing acylgroups at the 3'-position of furanose similar to the metabolic profile found in the cultivated Solanum lycopsersicum M82 species. Finally, recombinant proteins generated by expressing ASAT3 in E. coli showed the capability to acylate diacylsucroses at the 3'-position of furanose with isovaleryl-CoA forming sucrose-3-decanoyl-4-isoveleroyl-3'-isovalerate from sucrose-3-decanoyl-4-isovalerate, sucrose-3-isobutanoyl-4-isovaleroyl-3'-isovalerate from sucrose-3-isobutanoyl-4-isovalerate, sucrose-3-lauroyl-4-isovaleroyl-3'-isovalerate from sucrose-3-lauroyl-4-isovalerate and sucrose-3-(2-methyl)butyryl-4-isovaleroyl-3'-isovalerate from sucrose-3-(2-methyl)butyryl-4-isovalerate. Investigation of products obtained with Solanum lycopersicum ASAT3, various acyl-CoA's and sucrose-3-lauroyl-4-isovalerate also showed that sucrose 3-lauroyl-4-isovaleroyl-3'-acetate, sucrose 3-lauroyl-4-isovaleroyl-3'-isobutyrate and sucrose 3-lauroyl-4-isovaleroyl-3'-(2-methyl)butyrate were formed. However, the collision-induced dissociation mass spectrometry used for product identification does not provide information about where acyl groups specifically bind on the sucrose frame and remains to be verified. In addition, in vitro experiments with all four acyltransferases (ASAT1-4) in the assay showed that the respective enzymes act in a determined order on sucrose when fed with various acyl-CoA's and produce the main acylsucrose metabolites found in Solanum lycopersicum M82.
6. 3-dodecanoyl-4-(3-methylbutanoyl)sucrose + 2-methylbutanoyl-CoA => 3-dodecanoyl-3'-(2-methylbutanoyl)-4-(3-methylbutanoyl)sucrose + coenzyme A (EC 2.3.1; RXN18C3-48)
   enzyme: sucrose 3-lauroyl-4-isovaleroyl-3'-(2-methyl)butyryltransferase [Solanum lycopersicum], encoded by ASAT3; evidence: PMID 16616872, 25862303, 26715757. Note: A forward genetic screen of the cultivated Solanum lycopersicum M82 and introgression lines of Solanum lycopersicum M82 and Solanum pennellii LA0716 allowed to identify the acyltransferase (ASAT3) of the BAHD family located on chromosome 11 which is able to decorate the backbone of sucrose at the 3'-position of the furanose moiety. The orthologous gene to the Solanum lycopersicum ASAT3 encoded acyltransferase in Solanum pennellii, also referred to as ASAT3, has an altered activity and is unable to acylate any position of the furanose ring. The gene ASAT3 encoding the 3'-O-acyltransferase was highly expressed in trichomes of type I/IV which was verified by RT-PCR and a green fluorescent protein-β-glucuronidase (GFP-GUS) fusion protein. The molecular function of the ASAT3 encoded protein was demonstrated in various ways. RNAi silenced plants of Solanum lycopersicum with gradually reduced ASAT3 expression and subsequent metabolic profiling revealed a strong reduction of the overall acylsucrose production and acylsucroses lacking the acylation at the furanose 3'-position. The introduction of the ASAT3 gene in introgression lines of Solanum lycopersicum and Solanum pennellii restored both the quantity and diversity of acylsucroses bearing acylgroups at the 3'-position of furanose similar to the metabolic profile found in the cultivated Solanum lycopsersicum M82 species. Finally, recombinant proteins generated by expressing ASAT3 in E. coli showed the capability to acylate diacylsucroses at the 3'-position of furanose with isovaleryl-CoA forming sucrose-3-decanoyl-4-isoveleroyl-3'-isovalerate from sucrose-3-decanoyl-4-isovalerate, sucrose-3-isobutanoyl-4-isovaleroyl-3'-isovalerate from sucrose-3-isobutanoyl-4-isovalerate, sucrose-3-lauroyl-4-isovaleroyl-3'-isovalerate from sucrose-3-lauroyl-4-isovalerate and sucrose-3-(2-methyl)butyryl-4-isovaleroyl-3'-isovalerate from sucrose-3-(2-methyl)butyryl-4-isovalerate. Investigation of products obtained with Solanum lycopersicum ASAT3, various acyl-CoA's and sucrose-3-lauroyl-4-isovalerate also showed that sucrose 3-lauroyl-4-isovaleroyl-3'-acetate, sucrose 3-lauroyl-4-isovaleroyl-3'-isobutyrate and sucrose 3-lauroyl-4-isovaleroyl-3'-(2-methyl)butyrate were formed. However, the collision-induced dissociation mass spectrometry used for product identification does not provide information about where acyl groups specifically bind on the sucrose frame and remains to be verified. In addition, in vitro experiments with all four acyltransferases (ASAT1-4) in the assay showed that the respective enzymes act in a determined order on sucrose when fed with various acyl-CoA's and produce the main acylsucrose metabolites found in Solanum lycopersicum M82.
7. 3-dodecanoyl-4-(3-methylbutanoyl)sucrose + acetyl-CoA => 3'-acetyl-3-dodecanoyl-4-(3-methylbutanoyl)sucrose + coenzyme A (EC 2.3.1; RXN18C3-47)
   enzyme: sucrose 3-lauroyl-4-isovaleroyl-3'-acetyltransferase [Solanum lycopersicum], encoded by ASAT3; evidence: PMID 16616872, 25862303, 26715757. Note: A forward genetic screen of the cultivated Solanum lycopersicum M82 and introgression lines of Solanum lycopersicum M82 and Solanum pennellii LA0716 allowed to identify the acyltransferase (ASAT3) of the BAHD family located on chromosome 11 which is able to decorate the backbone of sucrose at the 3'-position of the furanose moiety. The orthologous gene to the Solanum lycopersicum ASAT3 encoded acyltransferase in Solanum pennellii, also referred to as ASAT3, has an altered activity and is unable to acylate any position of the furanose ring. The gene ASAT3 encoding the 3'-O-acyltransferase was highly expressed in trichomes of type I/IV which was verified by RT-PCR and a green fluorescent protein-β-glucuronidase (GFP-GUS) fusion protein. The molecular function of the ASAT3 encoded protein was demonstrated in various ways. RNAi silenced plants of Solanum lycopersicum with gradually reduced ASAT3 expression and subsequent metabolic profiling revealed a strong reduction of the overall acylsucrose production and acylsucroses lacking the acylation at the furanose 3'-position. The introduction of the ASAT3 gene in introgression lines of Solanum lycopersicum and Solanum pennellii restored both the quantity and diversity of acylsucroses bearing acylgroups at the 3'-position of furanose similar to the metabolic profile found in the cultivated Solanum lycopsersicum M82 species. Finally, recombinant proteins generated by expressing ASAT3 in E. coli showed the capability to acylate diacylsucroses at the 3'-position of furanose with isovaleryl-CoA forming sucrose-3-decanoyl-4-isoveleroyl-3'-isovalerate from sucrose-3-decanoyl-4-isovalerate, sucrose-3-isobutanoyl-4-isovaleroyl-3'-isovalerate from sucrose-3-isobutanoyl-4-isovalerate, sucrose-3-lauroyl-4-isovaleroyl-3'-isovalerate from sucrose-3-lauroyl-4-isovalerate and sucrose-3-(2-methyl)butyryl-4-isovaleroyl-3'-isovalerate from sucrose-3-(2-methyl)butyryl-4-isovalerate. Investigation of products obtained with Solanum lycopersicum ASAT3, various acyl-CoA's and sucrose-3-lauroyl-4-isovalerate also showed that sucrose 3-lauroyl-4-isovaleroyl-3'-acetate, sucrose 3-lauroyl-4-isovaleroyl-3'-isobutyrate and sucrose 3-lauroyl-4-isovaleroyl-3'-(2-methyl)butyrate were formed. However, the collision-induced dissociation mass spectrometry used for product identification does not provide information about where acyl groups specifically bind on the sucrose frame and remains to be verified. In addition, in vitro experiments with all four acyltransferases (ASAT1-4) in the assay showed that the respective enzymes act in a determined order on sucrose when fed with various acyl-CoA's and produce the main acylsucrose metabolites found in Solanum lycopersicum M82.
8. 3-decanoyl-4-(3-methylbutanoyl)sucrose + 3-methylbutanoyl-CoA => 3-decanoyl-3',4-di(3-methylbutanoyl)sucrose + coenzyme A (EC 2.3.1; RXN18C3-39)
   enzyme: sucrose 3-decanoyl-4-isovaleroyl-3'-isovaleryltransferase [Solanum lycopersicum], encoded by ASAT3; evidence: PMID 16616872, 25862303, 26715757. Note: A forward genetic screen of the cultivated Solanum lycopersicum M82 and introgression lines of Solanum lycopersicum M82 and Solanum pennellii LA0716 allowed to identify the acyltransferase (ASAT3) of the BAHD family located on chromosome 11 which is able to decorate the backbone of sucrose at the 3'-position of the furanose moiety. The orthologous gene to the Solanum lycopersicum ASAT3 encoded acyltransferase in Solanum pennellii, also referred to as ASAT3, has an altered activity and is unable to acylate any position of the furanose ring. The gene ASAT3 encoding the 3'-O-acyltransferase was highly expressed in trichomes of type I/IV which was verified by RT-PCR and a green fluorescent protein-β-glucuronidase (GFP-GUS) fusion protein. The molecular function of the ASAT3 encoded protein was demonstrated in various ways. RNAi silenced plants of Solanum lycopersicum with gradually reduced ASAT3 expression and subsequent metabolic profiling revealed a strong reduction of the overall acylsucrose production and acylsucroses lacking the acylation at the furanose 3'-position. The introduction of the ASAT3 gene in introgression lines of Solanum lycopersicum and Solanum pennellii restored both the quantity and diversity of acylsucroses bearing acylgroups at the 3'-position of furanose similar to the metabolic profile found in the cultivated Solanum lycopsersicum M82 species. Finally, recombinant proteins generated by expressing ASAT3 in E. coli showed the capability to acylate diacylsucroses at the 3'-position of furanose with isovaleryl-CoA forming sucrose-3-decanoyl-4-isoveleroyl-3'-isovalerate from sucrose-3-decanoyl-4-isovalerate, sucrose-3-isobutanoyl-4-isovaleroyl-3'-isovalerate from sucrose-3-isobutanoyl-4-isovalerate, sucrose-3-lauroyl-4-isovaleroyl-3'-isovalerate from sucrose-3-lauroyl-4-isovalerate and sucrose-3-(2-methyl)butyryl-4-isovaleroyl-3'-isovalerate from sucrose-3-(2-methyl)butyryl-4-isovalerate. Investigation of products obtained with Solanum lycopersicum ASAT3, various acyl-CoA's and sucrose-3-lauroyl-4-isovalerate also showed that sucrose 3-lauroyl-4-isovaleroyl-3'-acetate, sucrose 3-lauroyl-4-isovaleroyl-3'-isobutyrate and sucrose 3-lauroyl-4-isovaleroyl-3'-(2-methyl)butyrate were formed. However, the collision-induced dissociation mass spectrometry used for product identification does not provide information about where acyl groups specifically bind on the sucrose frame and remains to be verified. In addition, in vitro experiments with all four acyltransferases (ASAT1-4) in the assay showed that the respective enzymes act in a determined order on sucrose when fed with various acyl-CoA's and produce the main acylsucrose metabolites found in Solanum lycopersicum M82.
9. 3-isobutanoyl-4-(3-methylbutanoyl)sucrose + 3-methylbutanoyl-CoA => 3-isobutanoyl-3',4-di(3-methylbutanoyl)sucrose + coenzyme A (EC 2.3.1; RXN18C3-38)
   enzyme: sucrose 3-isobutyryl-4-isovaleroyl-3'-isovaleryltransferase [Solanum lycopersicum], encoded by ASAT3; evidence: PMID 16616872, 25862303, 26715757. Note: A forward genetic screen of the cultivated Solanum lycopersicum M82 and introgression lines of Solanum lycopersicum M82 and Solanum pennellii LA0716 allowed to identify the acyltransferase (ASAT3) of the BAHD family located on chromosome 11 which is able to decorate the backbone of sucrose at the 3'-position of the furanose moiety. The orthologous gene to the Solanum lycopersicum ASAT3 encoded acyltransferase in Solanum pennellii, also referred to as ASAT3, has an altered activity and is unable to acylate any position of the furanose ring. The gene ASAT3 encoding the 3'-O-acyltransferase was highly expressed in trichomes of type I/IV which was verified by RT-PCR and a green fluorescent protein-β-glucuronidase (GFP-GUS) fusion protein. The molecular function of the ASAT3 encoded protein was demonstrated in various ways. RNAi silenced plants of Solanum lycopersicum with gradually reduced ASAT3 expression and subsequent metabolic profiling revealed a strong reduction of the overall acylsucrose production and acylsucroses lacking the acylation at the furanose 3'-position. The introduction of the ASAT3 gene in introgression lines of Solanum lycopersicum and Solanum pennellii restored both the quantity and diversity of acylsucroses bearing acylgroups at the 3'-position of furanose similar to the metabolic profile found in the cultivated Solanum lycopsersicum M82 species. Finally, recombinant proteins generated by expressing ASAT3 in E. coli showed the capability to acylate diacylsucroses at the 3'-position of furanose with isovaleryl-CoA forming sucrose-3-decanoyl-4-isoveleroyl-3'-isovalerate from sucrose-3-decanoyl-4-isovalerate, sucrose-3-isobutanoyl-4-isovaleroyl-3'-isovalerate from sucrose-3-isobutanoyl-4-isovalerate, sucrose-3-lauroyl-4-isovaleroyl-3'-isovalerate from sucrose-3-lauroyl-4-isovalerate and sucrose-3-(2-methyl)butyryl-4-isovaleroyl-3'-isovalerate from sucrose-3-(2-methyl)butyryl-4-isovalerate. Investigation of products obtained with Solanum lycopersicum ASAT3, various acyl-CoA's and sucrose-3-lauroyl-4-isovalerate also showed that sucrose 3-lauroyl-4-isovaleroyl-3'-acetate, sucrose 3-lauroyl-4-isovaleroyl-3'-isobutyrate and sucrose 3-lauroyl-4-isovaleroyl-3'-(2-methyl)butyrate were formed. However, the collision-induced dissociation mass spectrometry used for product identification does not provide information about where acyl groups specifically bind on the sucrose frame and remains to be verified. In addition, in vitro experiments with all four acyltransferases (ASAT1-4) in the assay showed that the respective enzymes act in a determined order on sucrose when fed with various acyl-CoA's and produce the main acylsucrose metabolites found in Solanum lycopersicum M82.
10. 3-dodecanoyl-4-(3-methylbutanoyl)sucrose + 3-methylbutanoyl-CoA => 3-dodecanoyl-3',4-di(3-methylbutanoyl)sucrose + coenzyme A (EC 2.3.1; RXN18C3-35)
   enzyme: sucrose 3-lauroyl-4-isovaleroyl-3'-isovaleroyltransferase [Solanum lycopersicum], encoded by ASAT3; evidence: PMID 16616872, 25862303, 26715757. Note: A forward genetic screen of the cultivated Solanum lycopersicum M82 and introgression lines of Solanum lycopersicum M82 and Solanum pennellii LA0716 allowed to identify the acyltransferase (ASAT3) of the BAHD family located on chromosome 11 which is able to decorate the backbone of sucrose at the 3'-position of the furanose moiety. The orthologous gene to the Solanum lycopersicum ASAT3 encoded acyltransferase in Solanum pennellii, also referred to as ASAT3, has an altered activity and is unable to acylate any position of the furanose ring. The gene ASAT3 encoding the 3'-O-acyltransferase was highly expressed in trichomes of type I/IV which was verified by RT-PCR and a green fluorescent protein-β-glucuronidase (GFP-GUS) fusion protein. The molecular function of the ASAT3 encoded protein was demonstrated in various ways. RNAi silenced plants of Solanum lycopersicum with gradually reduced ASAT3 expression and subsequent metabolic profiling revealed a strong reduction of the overall acylsucrose production and acylsucroses lacking the acylation at the furanose 3'-position. The introduction of the ASAT3 gene in introgression lines of Solanum lycopersicum and Solanum pennellii restored both the quantity and diversity of acylsucroses bearing acylgroups at the 3'-position of furanose similar to the metabolic profile found in the cultivated Solanum lycopsersicum M82 species. Finally, recombinant proteins generated by expressing ASAT3 in E. coli showed the capability to acylate diacylsucroses at the 3'-position of furanose with isovaleryl-CoA forming sucrose-3-decanoyl-4-isoveleroyl-3'-isovalerate from sucrose-3-decanoyl-4-isovalerate, sucrose-3-isobutanoyl-4-isovaleroyl-3'-isovalerate from sucrose-3-isobutanoyl-4-isovalerate, sucrose-3-lauroyl-4-isovaleroyl-3'-isovalerate from sucrose-3-lauroyl-4-isovalerate and sucrose-3-(2-methyl)butyryl-4-isovaleroyl-3'-isovalerate from sucrose-3-(2-methyl)butyryl-4-isovalerate. Investigation of products obtained with Solanum lycopersicum ASAT3, various acyl-CoA's and sucrose-3-lauroyl-4-isovalerate also showed that sucrose 3-lauroyl-4-isovaleroyl-3'-acetate, sucrose 3-lauroyl-4-isovaleroyl-3'-isobutyrate and sucrose 3-lauroyl-4-isovaleroyl-3'-(2-methyl)butyrate were formed. However, the collision-induced dissociation mass spectrometry used for product identification does not provide information about where acyl groups specifically bind on the sucrose frame and remains to be verified. In addition, in vitro experiments with all four acyltransferases (ASAT1-4) in the assay showed that the respective enzymes act in a determined order on sucrose when fed with various acyl-CoA's and produce the main acylsucrose metabolites found in Solanum lycopersicum M82.

Identifier: PWY18C3-12
Pathway class: Acylsugar biosynthesis
Sub-pathways: tetraacylsucrose biosynthesis (Solanum); triacylsucrose biosynthesis (Solanum); diacylsucrose biosynthesis (Solanum); monoacylsucrose biosynthesis (Solanum)
Linked pathways: sucrose -> sucrose biosynthesis II -> sucrose biosynthesis I (from photosynthesis)
Expected taxonomic range: Solanaceae
References: PMID 24772058, 11607435, 2652002, 20113441, 23054567, 25064008, 18807203, 21068365, 21518882, 16616872, 22988115, 25862303, 26715757

Summary:
The superpathway of acylsucrose biosynthesis (cultivated tomato) summarizes the formation of acylsucroses with varying acyl pattern on both the pyranose and furanose moieties of sucrose. The various acylations occur along the biosynthetic route from monoacylated (monoacylsucrose biosynthesis (Solanum)) to diacylated (diacylsucrose biosynthesis (Solanum)), triacylated (triacylsucrose biosynthesis (Solanum)) and tetraacylated (tetraacylsucrose biosynthesis (Solanum)) metabolites, the latter two representing the main acylsucroses accumulating in the cultivated tomato (Solanum lycopersicum) [PMID 22988115, 24772058]. In general acylsugars such as acylglucose [PMID 11607435] and acylsucrose metabolites (this pathway) are produced in glandular trichomes of and confined to plants of the Solanaceae family [PMID 2652002]. The interest in those pathways lies in the wide occurrence and diversity of acylsucrose and acylglucose compounds which are typifying compounds for the genus Solanum [PMID 20113441]. The high variability of acylated sucrose is particularly obvious in wild species of Solanum (see acylsucrose biosynthesis (Solanum pennellii) and acylsucrose biosynthesis (Solanum habrochaites)) and appears to be associated with geographical locations [PMID 23054567]. The availability of an increasing number of genomes from tomato species, e.g. the stress-tolerant Solanum pennellii [PMID 25064008] also opens paths to confer desired properties of wild species, e.g. Solanum pennellii to cultivated Solanaceae species such as Solanum lycopersicum, potato or Petunia. Acylsugars have been shown to exhibit a broad-range of insecticidal properties [PMID 18807203] which include interacting with phytohormones [PMID 21068365], feeding behaviors of pests and serving as food source for pest larvae, e.g. in Nicotiana plants causing a specific volatile profile that attracts the larvae predators [PMID 21518882]. Those compounds have also found applications in the food, cosmetics and pharmaceutical industries where they are used as nonhazardous additives. The catalyzing enzymes for the versatile decoration of acylsucrose metabolites found in the Solaneceae family are BAHD acyltransferases [PMID 16616872] which have undergone structural changes resulting in genetic variations which accept and process various acyl groups of varying length as suitable substrates at specific ring positions [PMID 25862303]. The formation of monoacylated sucrose metabolites is the first step in the biosynthetic path towards tri- and tetraacyl sucroses. Metabolic profiling of RNAi silenced Solanum lycopersicum plants indicated the gene ASAT1 (Solyc12g006330) as the acyltransferase involved in the first acylation step because no acylsucrose intermediates usually decorated with up to four acyl-groups have been detected in those RNAi silenced plants [PMID 26715757]. It was shown that ASAT1 of Solanum lycopersicum and its ortholog in Solanum pennellii was able to monoacylate sucrose at the 4-position of the pyranose ring with a number of acyl-CoA's [PMID 26715757]. The subsequent step, acylating the 3-position of the pyranose moiety of sucrose-4-isovalerate was carried out by an acyltransferase which is encoded by the gene ASAT2 (Solyc04g012020). In addition, the substrate specificity of the ASAT2 enzyme has been shown to be dependent on two amino acid residues in the vicinity of the putative acyl-CoA-binding pocket, i.e. Val/Phe408 which strongly determined whether or not isovaleryl-CoA is used as acyl donor and Leu43 which governed the use of 2-methylbutanoyl-CoA as acyl donor [PMID 26715757]. A forward genetic screen of the cultivated Solanum lycopersicum M82 and introgression lines of Solanum lycopersicum M82 and Solanum pennellii LA0716 allowed to identify the acyltransferase (ASAT3) which is able to decorate the backbone of sucrose at the 3'-position of the furanose moiety [PMID 25862303]. The last acylation, which results in the formation of tetraacylsucroses has been elucidated by investigating overlapping regions on chromosome 1 of introgression lines of Solanum lycopersicum and Solanum pennellii which allowed the identification of the catalyzing acyltransferase encoded by the gene ASAT4, formerly referred to as AT2 [PMID 22988115]. The molecular function of the ASAT4 encoded protein could be demonstrated via virus-induced gene silencing (VIGS), RNAi transformed Solanum lycopersicum plants and functional complementation of Solanum pennelliii introgression lines lacking the ASAT4 gene. Moreover, heterologous expression of ASAT4 (AT2) in the yeast Pichia pastoris resulted in a recombinant protein which was able to utilize acetyl-CoA as acyl donor generating the tetraacylsucrose metabolites characteristically been found in the cultivated tomato Solanum lycopersicum [PMID 22988115, 26715757].
